CYP7B1: pathway-derived functional interactions
Reactome functional interaction network. Organism: Homo sapiens.

CYP7B1 is inhibited by (-) [inhibition] NCOA1, NCOA2, NR1H4, RXRA.